Relations of Homo sapiens CAMK1D in Comparative Toxicogenomics Database, through Pathway Commons
This database curates links between chemicals and genes. Its gene-to-gene pairs are inferred by rule, often only because both genes are linked to the same chemical, so the cited papers may not show a direct effect.

CAMK1D has its expression controlled by NOG [PMID 27188386].
CAMK1D is affected by 4,4'-sulfonyldiphenol [PMID 31601247]; Aflatoxin B2 alpha [PMID 30157460]; Lactic Acid [PMID 30851411]; N(alpha)-methyl-L-tryptophan [PMID 31054353]; O-methyleugenol [PMID 32234424]; aflatoxin B1 [PMID 19770486, 32234424]; all-trans-retinoic acid [PMID 21934132, 33167477]; aristolochic acid A [PMID 33212167]; avobenzone [PMID 31016361]; benzo[a]pyrene [PMID 19770486, 20064835, 21569818, 27901495, 30157460]; benzo[e]pyrene [PMID 30157460]; bis(2-ethylhexyl) phthalate [PMID 31163220]; bisphenol A [PMID 27685785, 31601247, 33221593]; butanal [PMID 26079696]; calcitriol [PMID 21592394]; cisplatin [PMID 27392435]; coumestrol [PMID 19167446]; dorsomorphin [PMID 27188386]; doxorubicin [PMID 29803840]; fulvestrant [PMID 31601247]; methapyrilene [PMID 30157460]; methylmercury chloride [PMID 28001369]; phenylmercury acetate [PMID 26272509, 27188386]; potassium chromate [PMID 22714537]; sulforaphane [PMID 31838189].
CAMK1D is affected by sunitinib [PMID 31533062]; testosterone [PMID 21592394]; trichostatin A [PMID 26272509, 27188386]; valproic acid [PMID 25979313, 26272509, 27188386, 28001369, 29154799]; zoledronic acid [PMID 24714768].